MNXR133968: reaction in the MetaNetX namespace

Reaction: L-threonine (MNXM142) + succinate (MNXM25) = N-Succinyl-L-threonine (MNXM168606) + H2O (WATER)
Not balanced or not checked.
EC numbers: 3.5.1

The same reaction in each source database:
- SABIO-RK 9754: H2O + N-Succinyl-L-threonine = L-Threonine + Succinate
